Organism: Homo sapiens

Regulation collected from pathway and interaction resources:
TGFA (Protransforming growth factor alpha) activates [this gene product] [Cellinker, HINT, HPRD, SIGNOR; PMID 27635238, 15064403, 18757723]
PRKACA (cAMP-dependent protein kinase catalytic subunit alpha) acts on [this gene product] [PhosphoSite; PMID 30941853]
PRKCQ (Protein kinase C theta type) acts on [this gene product] [PhosphoSite; PMID 34433025]
RNF25 (E3 ubiquitin-protein ligase RNF25) inhibits [this gene product] [SIGNOR; PMID 18757723]
HOXC8 (Homeobox protein Hox-C8) represses transcription of [this gene product] [ExTRI, NTNU.Curated; PMID 17094106]
hsa-miR-130b-3p targets the mRNA of [this gene product] [miRTarBase; PMID 26902120]
Phosphorylation at Ser31 by PRKCQ [PhosphoSite]
Phosphorylation at Ser223 by PRKACA [PhosphoSite]
Binding partners, no direction known: RCHY1 [InnateDB, Lit-BM-17; PMID 21988832]

Intercellular roles and location: ecm, intracellular, plasma membrane

Target: NKD2
Identifier: Q969F2
Protein name: Protein naked cuticle homolog 2